Pathway figure: CREB-induced IL-10 production is regulated by IFNG
Paper: The Role of the Transcription Factor CREB in Immune Function. Andy Y. Wen, et al. J Immunol. ;185(11):6413-6419. PMC5519339, FIGURE 2
Automatic matches of the figure's words to Homo sapiens gene names (unchecked): DUSP1, GSK3B, SP1

Caption: CREB-induced IL-10 production is regulated by IFN-γ. TLR signaling results in the activation of NF-κB and MAPKs (ERK1/2 and p38), which induces production of proinflammatory cytokines (e.g., TNF-α, IL-1β, IL-6) and the anti-inflammatory cytokine IL-10 (). MAPKs activate MSK1 and MSK2 to directly phosphorylate CREB and AP-1, which bind to the IL-10 promoter and initiate transcription (). This same pathway also induces dual-specificity protein phosphatase 1, which feeds back to inhibit p38 (). Dectin-1, which recognizes zymosan, and the HIV-1 Tat protein also induce IL-10 production by activating CREB, Sp1, and Ets-1 through calmodulin, CaMK-II, and MAPKs (-). Finally, IFN-γ inhibits IL-10 production by 1) interfering with the PI3K-AKT pathway, thereby releasing GSK-3β, which subsequently downregulates the activation and transcriptional activity of CREB and AP-1 proteins that induce IL-10 production; and 2) directly inhibiting MAPKs (, ).
